# L-rhamnose:NAD+ 1-oxidoreductase
KEGG reaction R10995

Equation
L-Rhamnose + NAD+ <=> L-Rhamnono-1,4-lactone + NADH + H+

Compounds
- NAD+ (C00003, C21H28N7O14P2)
- NADH (C00004, C21H29N7O14P2)
- H+ (C00080, H)
- L-Rhamnose (C00507, C6H12O5)
- L-Rhamnono-1,4-lactone (C02991, C6H10O5)

Substrate-product pairs
- NAD+ / NADH (RC00001)
- L-Rhamnose / L-Rhamnono-1,4-lactone (RC00161)

Pathways
- Fructose and mannose metabolism (map00051)
- Metabolic pathways (map01100)
- Microbial metabolism in diverse environments (map01120)

Enzymes
- L-rhamnose 1-dehydrogenase [NAD(P)+] (EC 1.1.1.378)

Orthologs
- L-rhamnose 1-dehydrogenase (LRA1, K18337)
